Pathway figure: Cdc1p function and the link between Cdc1p and Golgi inheritance
Paper: Cdc1p Is an Endoplasmic Reticulum-Localized Putative Lipid Phosphatase That Affects Golgi Inheritance and Actin Polarization by Activating Ca2+ Signaling   . Eugene Losev, et al. Mol Cell Biol. 2008 May;28(10):3336-3343. PMC2423168, FIG. 7
Possible Homo sapiens genes, matched automatically to the figure's text: ACTG2, ACTC1, PPP3CA, PPP3CB, ACTG1, PPP3R2, ACTB, ACTA2, PPP3CC, PPP3R1, ACTA1

Caption: A model for Cdc1p function and the link between Cdc1p and Golgi inheritance. (a) Cdc1p is presumed to be a lipid phosphatase, and we suggest that Per1p is needed to generate the substrate for Cdc1p. According to this model, inactivating Cdc1p causes its substrate to accumulate to toxic levels and also causes accumulation of a nontoxic precursor lipid. When Per1p is inactivated, only the nontoxic precursor accumulates, so a per1Δ mutation suppresses the lethality of cdc1 mutations. This nontoxic precursor may correspond to the unidentified lipid that was visualized in the experiment shown in Fig. . (b) In cdc1 cells, accumulation of the toxic phosphorylated lipid activates both Mpk1p- and Cch1p-dependent Ca2+signaling. The Ca2+signaling activates calcineurin. In a calcineurin-independent pathway, strong Ca2+signaling depolarizes actin. We speculate that strong Ca2+signaling also inhibits Golgi tethering. These two effects of strong Ca2+signaling synergize to cause a pronounced defect in Golgi inheritance.
